MNXR194183: reaction in the MetaNetX namespace

Reaction: holo-[aryl-carrier protein] + N(1)-(3,4-dihydroxybenzoyl)-N(8),N'(8)-citryl-bis(spermidine) = 3,4-dihydroxybenzoyl-[aryl-carrier protein] + N(8),N'(8)-citryl-bis(spermidine)
Not balanced or not checked.

The same reaction in each source database:
- Rhea 64024: N(8),N'(8)-citryl-bis(spermidine) + 3,4-dihydroxybenzoyl-[aryl-carrier protein] = N(1)-(3,4-dihydroxybenzoyl)-N(8),N'(8)-citryl-bis(spermidine) + holo-[aryl-carrier protein] + H(+)
